BLI1 (SGD:S000001544)
GO-CAM causal activity model. Organism: Saccharomyces cerevisiae S288C.

Annotated activities:
- BLI1 has no recorded molecular function [no data found: GO_REF:0000015]
- BLI1 acts in endosome organization [mutant phenotype: PMID 23547030]
- BLI1 acts in regulation of protein localization [mutant phenotype: PMID 23547030]
Other statements:
- BLI1 (located in endosome) [high throughput direct assay: PMID 14562095]
- BLI1 (part of BLOC-1 complex) [direct assay: PMID 23547030]